EG10544-MONOMER (cpd29219) in ModelSEED biochemistry

Formed in:
- Diacylglycerol-Prolipoproteins + Phospholipids <=> Lysophospholipids + EG10544-MONOMER (rxn28782)
Consumed in:
- peptidoglycan tetrapeptide, glycan chain 1 + EG10544-MONOMER <=> D-Alanine + peptidoglycan tripeptide-Lpp crosslink (rxn28717)